PXDC1 (Homo sapiens): relations recorded in Comparative Toxicogenomics Database
This database curates links between chemicals and genes. Its gene-to-gene pairs are inferred by rule, often only because both genes are linked to the same chemical, so the cited papers may not show a direct effect.

PXDC1 has its expression controlled by NOG [PMID 27188386].
PXDC1 is affected by 2,3,7,8-tetrachlorodibenzodioxine [PMID 20106945, 21632981, 26238291, 33387578]; 5-aza-2'-deoxycytidine [PMID 19194470]; Aflatoxin B2 alpha [PMID 30157460]; Copper [PMID 20971185]; Licochalcone B [PMID 33647349]; N(alpha)-methyl-L-tryptophan [PMID 31054353]; S-(1,2-dichlorovinyl)-L-cysteine [PMID 35811015]; acrylamide [PMID 32763439]; atrazine [PMID 22378314]; azathioprine [PMID 22623647]; benzo[a]pyrene [PMID 21632981, 26238291, 27901495]; bisphenol A [PMID 30903817]; butan-1-ol [PMID 29432896]; cadmium dichloride [PMID 26472689]; cisplatin [PMID 27392435]; cyclosporin A [PMID 20106945, 21632981, 25562108]; dorsomorphin [PMID 27188386]; entinostat [PMID 26272509, 27188386]; indometacin [PMID 16984733]; leflunomide [PMID 28988120]; lipopolysaccharide [PMID 35811015]; mercury dibromide [PMID 26272509, 27188386]; methylmercury chloride [PMID 28001369]; nickel sulfate [PMID 18651567]; p-chloromercuribenzoic acid [PMID 26272509, 27188386].
PXDC1 is affected by panobinostat [PMID 26272509, 27188386]; perfluorononanoic acid [PMID 32588087]; phenylmercury acetate [PMID 26272509, 27188386]; potassium chromate [PMID 22714537]; silicon dioxide [PMID 25895662]; sodium arsenite [PMID 34032870]; sunitinib [PMID 31533062]; urethane [PMID 28818685]; valproic acid [PMID 23179753, 24383497, 26272509, 27188386, 29154799].